A drug

Properties
* Formula: C100H156N34O22S
* Exact mass: 2217.1854
* Mol weight: 2218.59
* Type: Peptide
* Sequence: Gly Tyr Ser Met Glu His Phe Arg Trp Gly Lys Pro Val Gly Lys Lys Arg Arg-NH2

Efficacy
* Melanocortin 2 receptor agonist

Targets
* MC2R

Pathways of the targets
* Neuroactive ligand-receptor interaction (hsa04080)
* Aldosterone synthesis and secretion (hsa04925)
* Cortisol synthesis and secretion (hsa04927)

Class
* Hormonal agent
* DG01629  Adrenocorticotropic hormone (ACTH)

This drug is Giractide (INN).
KEGG drug D09937

Classification
* Drug groups > Hormonal agent > DG01629  Adrenocorticotropic hormone (ACTH) > DG01344  Giractide
* Target-based classification of drugs > G Protein-coupled receptors > Rhodopsin family > Melanocortin > MC2R

Comment
* syntheses Corticotropin (ACTH)
* Chemical structure group: DG01344

Cross-references
* CAS: 24870-04-0
* PubChem: 124490623
